# LINC complex, SUN2-SYNE1 variant
Organism: Homo sapiens
Complex Portal accession: CPX-7667
Also called: SUN2 -Nesperin-1 complex; Linker of Nucleoskeleton and Cytoskeleton complex
Assembly: Heterododecamer

Forms immediately below the outer nuclear membrane and traverses the nuclear envelope to mechanically couple cytoskeletal and nuclear components across the nuclear envelope, allowing the transmission of force. Links the nuclear lumen to cytoplasmic microtubules during meiosis with SYNE1 interacting with the actin cytoskeleton via N-terminal actin binding domains.

Properties: Forms a 6:6 complex in which two constituent 3:3 complexes, two SUN trimers and three KASH dimers, are joined by a hinge formed by SUN's trimeric C-terminal heads interacting head-to-head..SUN proteins cross the approximately 50 nm peri-nuclear space and the inner nuclear membrane, enabling their N-termini to bind to nuclear structures. KASH domain proteins cross the outer nuclear membrane and have large cytoplasmic extensions to enable their N-termini to bind to the cytoskeleton. Higher order assemblies allow the formation of a branched LINC complex network

Gene Ontology: meiotic nuclear membrane microtubule tethering complex (GO:0034993); cytoskeleton-nuclear membrane anchor activity (GO:0140444)

Components:
SYNE1 (Nesprin-1, UniProt Q8NF91), 6 copies
SUN2 (SUN domain-containing protein 2, UniProt Q9UH99), 6 copies

PDB structures: 4DXR
Evidence: physical interaction evidence used in manual assertion (ECO:0000353); intact:EBI-6163155
References: PMID 33393904, PMID 22632968